Organism: Homo sapiens
Location: Nucleus
General function: Involved in zinc ion binding
Specific function: Involved in transcriptional regulation. Represses the transcription of a number of genes including gastrin, stromelysin and enolase. Binds to the G-rich box in the enhancer region of these genes

Associated metabolites
Zinc

Gene Ontology
Component: intracellular; cell part
Function: nucleic acid binding; zinc ion binding; transition metal ion binding; binding; metal ion binding; cation binding; ion binding

References
PMID 15489334, PMID 19608861, PMID 18669648, PMID 19690332, PMID 18691976, PMID 15302935, PMID 19413330, PMID 16964243, PMID 9457682, PMID 10359087, PMID 15190078

Protein: Zinc finger protein 148 (gene ZNF148, UniProt Q9UQR1, HMDBP02900, locus 3q21); also called Transcription factor ZBP-89, Zinc finger DNA-binding protein 89